Hexachlorocyclohexane
Salmo salar, Comparative Toxicogenomics Database, MeSH D001556

Interactions in context:
- [4-nonylphenol co-treated with bisphenol A co-treated with Hexachlorocyclohexane co-treated with o,p'-DDT co-treated with Chlorodiphenyl (54% Chlorine)] results in increased activity of CYP1A protein (PMID 10856602)
